BioModels MODEL1006230029: Koivumaki2009_SERCAATPase_short

Publication: PMID 19414452

This a model from the article:
Modelling sarcoplasmic reticulum calcium ATPase and its regulation in cardiac myocytes.
Koivumaki JT, Takalo J, Korhonen T, Tavi P, Weckstrom M. Philos Transact A Math Phys Eng Sci 2009 Jun 13;367(1896):2181-202 19414452 ,
Abstract:
When developing large-scale mathematical models of physiology, some reduction in complexity is necessarily required to maintain computational efficiency. A prime example of such an intricate cell is the cardiac myocyte. For the predictive power of the cardiomyocyte models, it is vital to accurately describe the calcium transport mechanisms, since they essentially link the electrical activation to contractility. The removal of calcium from the cytoplasm takes place mainly by the Na(+)/Ca(2+) exchanger, and the sarcoplasmic reticulum Ca(2+) ATPase (SERCA). In the present study, we review the properties of SERCA, its frequency-dependent and beta-adrenergic regulation, and the approaches of mathematical modelling that have been used to investigate its function. Furthermore, we present novel theoretical considerations that might prove useful for the elucidation of the role of SERCA in cardiac function, achieving a reduction in model complexity, but at the same time retaining the central aspects of its function. Our results indicate that to faithfully predict the physiological properties of SERCA, we should take into account the calcium-buffering effect and reversible function of the pump. This 'uncomplicated' modelling approach could be useful to other similar transport mechanisms as well.
This model was taken from the CellML repository and automatically converted to SBML.
The original model was: Koivumaki JT, Takalo J, Korhonen T, Tavi P, Weckstrom M. (2009) - version=1.0
The original CellML model was created by:
Geoffrey Nunns
The University of Auckland


Rules and equations
- d(Ca_cyt)/dt = B_i * (INaCa * Acap * C_m / (2 * V_myo * F) - J_cyt_serca + J_leak + Ca_input - J_LTRPN)
- d(LTRPN)/dt = kltrpn_pos * Ca_cyt * (LTRPN_tot - LTRPN) - kltrpn_neg * LTRPN
- d(PLB_dephosph)/dt = kplb_pos * (PLB_tot - PLB_dephosph) - kplb_neg * (CaMKII_reg + PKA_reg)^2 * PLB_dephosph
- d(Ca_serca)/dt = J_cyt_serca - J_serca_sr
- t_modulo = time - floor(time / 1000) * 1000
- V = rest + A * (1 - exp((-t_modulo) / t1))^p * exp((-t_modulo) / t2)
- tcalcium = {0 if t_modulo - 1.2 <= 0; otherwise t_modulo - 1.2}
- Ca_input = Ca_amp * (1 - exp((-tcalcium) / Ca_tau1))^Ca_pow * exp((-tcalcium) / Ca_tau2)
- kNaCa = 125 * 2.5
- INaCa = kNaCa / ((KmNa^3 + Na_o^3) * (KmCa + Ca_o) * (1 + ksat * exp((eta - 1) * V * F / (R * T)))) * (exp(eta * V * F / (R * T)) * Na_i^3 * Ca_o - exp((eta - 1) * V * F / (R * T)) * Na_o^3 * Ca_cyt)
- EC_50_fwd = (Kmf_PLBKO + Kmf_PLB * PSR * PLB_dephosph / 1) * (1 + 0.27 * CaMKII_reg)
- EC_50_rev = Kmr_PLBKO - Kmr_PLB * PSR * PLB_dephosph / 1
- br_cyt_serca = 1000 * br_serca_sr
- k_cyt_serca = br_cyt_serca * (1 + 0.7 * CaMKII_reg)
- k_serca_cyt = EC_50_fwd^2 * br_cyt_serca
- k_serca_sr = br_serca_sr * (1 + 0.7 * CaMKII_reg)
- k_sr_serca = br_serca_sr / EC_50_rev^2
- J_cyt_serca = k_cyt_serca * Ca_cyt^2 * (SERCA_TOT - Ca_serca) - k_serca_cyt * Ca_serca
- J_serca_sr = k_serca_sr * Ca_serca - k_sr_serca * Ca_NSR^2 * (SERCA_TOT - Ca_serca)
- J_up = J_cyt_serca - J_serca_sr
- B_i = (1 + CaM_tot * Km_CaM / (Km_CaM + Ca_cyt)^2)^(-1)
- J_LTRPN = kltrpn_pos * Ca_cyt * (LTRPN_tot - LTRPN) - kltrpn_neg * LTRPN

Parameters
Acap = 0.0001534; V_myo = 2.584e-05; C_m = 1; F = 96.5; T = 298; R = 8.314; CaM_tot = 24; Km_CaM = 2.38; Ca_o = 1000; Na_o = 140000; Ca_NSR = 760; J_leak = 0.0003
t1 = 0.5; t2 = 8; p = 2; A = 150; rest = -80; Ca_tau1 = 1.5; Ca_tau2 = 14; Ca_pow = 2; Ca_amp = 2.9; Na_i = 14000; KmNa = 87500; KmCa = 1380
ksat = 0.1; eta = 0.35; SERCA_TOT = 47; CaMKII_reg = 0.1; PKA_reg = 0.1; PSR = 1; Kmf_PLBKO = 0.15; Kmf_PLB = 0.15; Kmr_PLBKO = 2500; Kmr_PLB = 1110; PLB_tot = 1; kplb_pos = 1
kplb_neg = 6.8; br_serca_sr = 0.00625; LTRPN_tot = 70; kltrpn_pos = 0.1; kltrpn_neg = 0.06; Ca_cyt = 0.1; LTRPN = 11; PLB_dephosph = 0.1; Ca_serca = 5